mipomersen
Homo sapiens, Comparative Toxicogenomics Database, MeSH C524142

Mipomersen results in decreased expression of protein:
- APOB (PMID 19071883)
